Possible Homo sapiens genes, matched automatically to the figure's text: CDC42, RHOD, RAC3, EFNA5, RAC2, RHOG, RAC1

Caption: Integrative model of the regulation of ERα transcriptional activity by MKL1. Differentiated epithelial cells express proteins involved in calcium-dependent contacts such as E-cadherins. In these cells, the establishment of such contacts leads to a low activity of Rho GTPases, which displaces the equilibrium between G- and F-actin toward the generation of an important pool of G-actin. This form of actin interacts with MKL1 which, in this case, promotes the transcriptional activity of ERα through the potentiation of an AF1 box 1 activity. In contrast, in undifferentiated cells that have accomplished their epithelial to mesenchymal transition, the high activity of Rho GTPases triggers the polymerization of actin, which reduces the amounts of G-actin present in these cells. Actin-unbound MKL1 then inhibits the activity of the AF1 box 1 and weakens the transactivation potency of ERα.
Paper: Repression of the Estrogen Receptor-α Transcriptional Activity by the Rho/Megakaryoblastic Leukemia 1 Signaling Pathway. Guillaume Huet, et al. J Biol Chem. 2009 Dec 4;284(49):33729-33739. PMC2797142, FIGURE 6
Pathway figure: Integrative model of the regulation of ERA transcriptional activity by MKL1
